Pathway: L-tryptophan biosynthesis
Organism: Salmonella gallinarum (strain 287/91 / NCTC 13346)

Class: Amino-acid biosynthesis

Sub-pathway: L-tryptophan from chorismate
Step 5 of 5: Tryptophan synthase alpha chain, gene trpA (SG1388), UniProt B5R6M4, EC 4.2.1.20
  (1S,2R)-1-C-(indol-3-yl)glycerol 3-phosphate + L-serine = D-glyceraldehyde 3-phosphate + L-tryptophan + H2O [RHEA:10532]
  Evidence for the pathway: by sequence model
Step 5 of 5: Tryptophan synthase beta chain, gene trpB (SG1389), UniProt B5R6M5, EC 4.2.1.20
  (1S,2R)-1-C-(indol-3-yl)glycerol 3-phosphate + L-serine = D-glyceraldehyde 3-phosphate + L-tryptophan + H2O [RHEA:10532]
  Cofactors: pyridoxal 5'-phosphate
  Evidence for the pathway: by sequence model
